Pathway: L-leucine biosynthesis
Organism: Maridesulfovibrio salexigens (strain ATCC 14822 / DSM 2638 / NCIMB 8403 / VKM B-1763) (Desulfovibrio salexigens)

Class: Amino-acid biosynthesis

Sub-pathway: L-leucine from 3-methyl-2-oxobutanoate
Step 2 of 4: 3-isopropylmalate dehydratase small subunit, gene leuD (Desal_1584), UniProt C6BSH0, EC 4.2.1.33
  (2R,3S)-3-isopropylmalate = (2S)-2-isopropylmalate [RHEA:32287]
  Function: Catalyzes the isomerization between 2-isopropylmalate and 3-isopropylmalate, via the formation of 2-isopropylmaleate.
  Evidence for the pathway: by sequence model
